# succinate:NAD+ oxidoreductase
KEGG reaction R00402

[Equation]
Succinate + NAD+ <=> Fumarate + NADH + H+

[Compounds]
  NAD+ (C00003, C21H28N7O14P2)
  NADH (C00004, C21H29N7O14P2)
  Succinate (C00042, C4H6O4)
  H+ (C00080, H)
  Fumarate (C00122, C4H4O4)

[Substrate-product pairs]
  NAD+ / NADH (RC00001)
  Succinate / Fumarate (RC00045)

[Pathways]
  Other carbon fixation pathways (map00720)
  Metabolic pathways (map01100)
  Biosynthesis of secondary metabolites (map01110)
  Microbial metabolism in diverse environments (map01120)
  Carbon metabolism (map01200)

[Modules]
  Reductive citrate cycle (Arnon-Buchanan cycle) (M00173)

[Enzymes]
  fumarate reductase (NADH) (EC 1.3.1.6)

[Orthologs]
  NADH-dependent fumarate reductase subunit A (frdA, K18556)
  NADH-dependent fumarate reductase subunit B (frdB, K18557)
  NADH-dependent fumarate reductase subunit C (frdC, K18558)
  NADH-dependent fumarate reductase subunit D (frdD, K18559)
  NADH-dependent fumarate reductase subunit E (frdE, K18560)
  fumarate reductase (NADH) (frd, K28482)

[Cross-references]
  RHEA: 18284
